PHF24 (Homo sapiens): relations recorded in Comparative Toxicogenomics Database

PHF24 is affected by N(alpha)-methyl-L-tryptophan [PMID 31054353]; Resveratrol [PMID 23557933]; S-(1,2-dichlorovinyl)-L-cysteine [PMID 35811015]; aristolochic acid A [PMID 33212167]; benzo[a]pyrene [PMID 27901495]; gold molecular entity [PMID 34973136]; hydralazine [PMID 17183730]; iron dichloride [PMID 35984750]; lead(0) [PMID 28903495]; lipopolysaccharide [PMID 35811015]; niclosamide [PMID 36318118]; silicon dioxide [PMID 25351596]; triclosan [PMID 30510588]; valproic acid [PMID 17183730, 29154799].